Glycine biosynthesis in Mycolicibacterium smegmatis (strain ATCC 700084 / mc(2)155) (Mycobacterium smegmatis)

Class: Amino-acid biosynthesis

Sub-pathway: glycine from L-serine
Step 1 of 1: Serine hydroxymethyltransferase, gene glyA (MSMEG_5249), UniProt A0R2V7, EC 2.1.2.1
  (6R)-5,10-methylene-5,6,7,8-tetrahydrofolate + glycine + H2O = (6S)-5,6,7,8-tetrahydrofolate + L-serine [RHEA:15481]
  Cofactors: pyridoxal 5'-phosphate
  Location: Cytoplasm
  Function: Catalyzes the reversible interconversion of serine and glycine with tetrahydrofolate (THF) serving as the one-carbon carrier. This reaction serves as the major source of one-carbon groups required for the biosynthesis of purines, thymidylate, methionine, and other important biomolecules. Also exhibits THF-independent aldolase activity toward beta-hydroxyamino acids, producing glycine and aldehydes, via a retro-aldol mechanism.
  Evidence for the pathway: by sequence model
